L-Xylose (cpd01068) in ModelSEED biochemistry

formula C5H10O5, charge 0, mass 150.0; SMILES OC[C@@H]1OC(O)[C@@H](O)[C@@H]1O; InChIKey HMFHBZSHGGEWLO-CZBDKTQLSA-N

Synonyms: L-Xylofuranose; L-xylofuranose

KEGG C01510; MetaCyc L-xylofuranose

Formed in:
- H+ [outside] + L-Xylose [outside] <=> H+ [inside] + L-Xylose [inside] (rxn12620)
Consumed in:
- NADP + L-Xylose <=> NADPH + H+ + L-Xylono-1,4-lactone (rxn02560, EC 1.1.1.113)